MTA2: innate immunity interactions
Curated in InnateDB. Organism: Homo sapiens.

- BCL11B physically interacts with MTA2 (physical interaction). coimmunoprecipitation, T cell, T-lymphocyte cell line, PMID 16091750; gst pull down, PMID 16091750; pull down, PMID 16091750
- MTA2 interacts with BCL6 (physical association; MTA2 dna). chromatin immunoprecipitation assay, germinal center B cell, tonsil, PMID 19965633
- MTA2 interacts with ELAVL1 (physical association; MTA2 rna). anti bait coimmunoprecipitation, epithelial cell, cervical cancer cell line, PMID 19322201
- ZNF219 interacts with MTA2 (physical association). anti tag coimmunoprecipitation, epithelial cell, embryonic kidney cell line, PMID 26186194